CTA is biosynthesized by an NRPS-independent thiotemplated pathway
Reconstitution of polythioamide antibiotic backbone formation reveals unusual thiotemplated assembly strategy. Kyle L. Dunbar, et al. Proc Natl Acad Sci U S A. 2020 Apr 21;117(16):8850-8858. PMC7183216, F1

CTA is biosynthesized by an NRPS-independent thiotemplated pathway. (A) Structure of CTA. (B) CTA biosynthetic gene cluster. (C) Proposed biosynthetic pathway for CTA maturation. Proteins with proven functions are in red.
